Summary of the biochemical pathways for parathyroid hormone (PTH)-, dopamine-, and FGF-23-mediated inhibition of phosphate transport in the renal proximal convoluted tubule
NHERF-1 and the regulation of renal phosphate reabsoption: a tale of three hormones. Edward J. Weinman, et al. Am J Physiol Renal Physiol. 2012 Aug 1;303(3):F321-F327. PMC3433861, Fig. 1

Summary of the biochemical pathways for parathyroid hormone (PTH)-, dopamine-, and FGF-23-mediated inhibition of phosphate transport in the renal proximal convoluted tubule. PTH interacts with the PTH1 receptor in renal proximal cells to activate PKC and PKA, resulting in the phosphorylation of sodium-hydrogen exchanger regulatory factor-1 (NHERF-1) and the dissociation of the proximal tubule sodium-dependent phosphate transporter (Npt2a) from NHERF-1. The unbound Npt2a transporter then interacts with other proteins that facilitate its endocytosis from the apical membrane, resulting in decreased phosphate transport. Dopamine interacts with renal D1-like receptors to activate the cAMP/PKA pathway, which, in turn, activates PKC. Like PTH, activated PKC phosphorylates NHERF-1 and dissociates Npt2a/NHERF-1 complexes, resulting in decreased phosphate transport. FGF-23 activates MAPK and phosphorylates NHERF-1. The site-specific phosphorylation of NHERF-1 by FGF-23, however, differs from that of PTH and dopamine ().

Possible Homo sapiens genes, matched automatically to the figure's text: PRKAR2B, MAPK1, MAPK3, PRKCE, PRKACA, MAPK8, PRKAR2A, PRKCZ, PRKD3, PTH, PRKCB, MAPK14, PRKCD, PRKCI, PRKAR1A, PRKCA, PRKACG, PRKCH, MAPK13, PRKCQ, FGF23, SLC34A1, MAPK10, MAPK9, PRKACB, PRKCG, MAPK11, MAPK12, PRKAR1B
